GPSM1: pathway-derived functional interactions
Reactome functional interaction network. Organism: Homo sapiens.

- GPSM1 inhibits (-) [inhibition] ACKR3, ADORA1, ADORA3, ADRA2A, ADRA2B, ADRA2C, AGT, AGTR2, ANXA1, APLN, APLNR, APP, BDKRB1, BDKRB2, C3, C3AR1, C5, C5AR1, CASR, CCL1, CCL13, CCL16, CCL19, CCL20, CCL21, CCL23, CCL25, CCL27, CCL28, CCL4, CCL5, CCR1, CCR10, CCR2, CCR3, CCR4, CCR5, CCR6, CCR7, CCR8, CCR9, CHRM2, CHRM4, CNR1, CNR2, CORT, CX3CL1, CX3CR1, CXCL1, CXCL10, CXCL11, CXCL12, CXCL13, CXCL16, CXCL2, CXCL3, CXCL5, CXCL6, CXCL8, CXCL9, CXCR1, CXCR2, CXCR3, CXCR4, CXCR5, CXCR6, DRD3, DRD4, FPR1, FPR2, FPR3, GABBR1, GABBR2, GAL, GALR1, GALR2, GALR3, GNAI1, GNAI2, GNAI3, GNAT3, GNB1, GNG2, GPER1, GPR17, GPR18, GPR183, GPR31, GPR37, GPR37L1, GRM2, GRM3, GRM4, GRM6, GRM7, GRM8, HCAR1, HCAR2, HCAR3, HEBP1, HRH4, HTR1B, HTR1D, HTR1E, HTR1F, HTR5A, INSL5, KNG1, LPAR1, LPAR2, LPAR3, LPAR5, MCHR1, MCHR2, MT-RNR2, MTNR1A, MTNR1B, NMS, NMU, NMUR1, NMUR2, NPB, NPBWR1, NPBWR2, NPW, NPY, NPY1R, NPY2R, NPY4R, NPY5R, OPRD1, OPRK1, OPRL1, OPRM1, OXER1, OXGR1, P2RY12, P2RY13, P2RY14, P2RY4, PDYN, PENK, PF4, PMCH, PNOC, POMC, PPBP, PPY, PSAP, PTGDR2.
- GPSM1 inhibits (-) [inhibition] PTGER3, PYY, RLN3, RXFP3, RXFP4, S1PR2, S1PR3, S1PR4, S1PR5, SAA1, SST, SSTR1, SSTR2, SSTR3, SSTR4, SSTR5, SUCNR1, TAS1R1, TAS1R2, TAS1R3, TAS2R1, TAS2R10, TAS2R13, TAS2R14, TAS2R16, TAS2R19, TAS2R20, TAS2R3, TAS2R30, TAS2R31, TAS2R38, TAS2R39, TAS2R4, TAS2R40, TAS2R41, TAS2R42, TAS2R43, TAS2R45, TAS2R46, TAS2R5, TAS2R50, TAS2R60, TAS2R7, TAS2R8, TAS2R9.